Lipopolysaccharides (part 20 of 46)
Homo sapiens, Comparative Toxicogenomics Database, MeSH D008070

- [S-(1,2-dichlorovinyl)cysteine co-treated with Lipopolysaccharides] results in increased expression of IL36B mRNA (PMID 35811015)
- Triclosan inhibits the reaction [Lipopolysaccharides results in increased expression of IL36B mRNA] (PMID 20507366)
- Plant Extracts affects the reaction [Lipopolysaccharides affects the expression of IL36G mRNA] (PMID 28070326)
- [S-(1,2-dichlorovinyl)cysteine affects the susceptibility to Lipopolysaccharides] which results in increased expression of IL36G mRNA (PMID 35811015)
- [S-(1,2-dichlorovinyl)cysteine co-treated with Lipopolysaccharides] results in increased expression of IL36G mRNA (PMID 35811015)
- Triclosan inhibits the reaction [Lipopolysaccharides results in increased expression of IL36G mRNA] (PMID 20507366)
- [S-(1,2-dichlorovinyl)cysteine affects the susceptibility to Lipopolysaccharides] which results in increased expression of IL36RN mRNA (PMID 35811015)
- [S-(1,2-dichlorovinyl)cysteine co-treated with Lipopolysaccharides] results in increased expression of IL36RN mRNA (PMID 35811015)
- Triclosan inhibits the reaction [Lipopolysaccharides results in increased expression of IL36RN mRNA] (PMID 20507366)
- [S-(1,2-dichlorovinyl)cysteine co-treated with Lipopolysaccharides] results in increased expression of IL37 mRNA (PMID 35811015)
- Triclosan inhibits the reaction [Lipopolysaccharides results in increased expression of IL37 mRNA] (PMID 20507366)
- Apigenin inhibits the reaction [Lipopolysaccharides results in increased expression of IL4 protein] (PMID 36350155)
- [Calcitriol co-treated with Tetradecanoylphorbol Acetate co-treated with Lipopolysaccharides co-treated with IL4 protein] affects the phosphorylation of STAT6 protein (PMID 26091108)
- [Calcitriol co-treated with Tetradecanoylphorbol Acetate co-treated with Lipopolysaccharides co-treated with IL4 protein co-treated with Nanotubes, Carbon] affects the phosphorylation of STAT6 protein (PMID 26091108)
- Mercuric Chloride inhibits the reaction [Lipopolysaccharides results in increased secretion of IL4 protein] (PMID 20049214)
- [nickel chloride co-treated with Lipopolysaccharides] results in increased secretion of IL4 protein (PMID 18437699)
- Plant Extracts inhibits the reaction [Lipopolysaccharides results in decreased expression of IL4 mRNA] (PMID 37664926)
- Plant Extracts inhibits the reaction [Lipopolysaccharides results in decreased secretion of IL4 protein] (PMID 37664926)
- protosappanin A inhibits the reaction [Lipopolysaccharides results in decreased secretion of IL4 protein] (PMID 37664926)
- Ribavirin promotes the reaction [Lipopolysaccharides results in increased secretion of IL4 protein] (PMID 9722937)
- sodium bisulfide inhibits the reaction [Lipopolysaccharides results in increased expression of IL4 mRNA] (PMID 29128401)
- sodium bisulfide inhibits the reaction [Lipopolysaccharides results in increased expression of IL4 protein] (PMID 29128401)
- [S-(1,2-dichlorovinyl)cysteine affects the susceptibility to Lipopolysaccharides] which results in increased expression of IL4I1 mRNA (PMID 35811015)
- [Acetaminophen co-treated with Lipopolysaccharides] results in increased expression of IL4R mRNA (PMID 31059760)
- [nickel chloride co-treated with Lipopolysaccharides] results in increased secretion of IL5 protein (PMID 18437699)
- [S-(1,2-dichlorovinyl)cysteine affects the susceptibility to Lipopolysaccharides] which results in increased expression of IL5 mRNA (PMID 35811015)
- [S-(1,2-dichlorovinyl)cysteine co-treated with Lipopolysaccharides] results in increased expression of IL5 mRNA (PMID 35811015)
- [Thimerosal co-treated with Lipopolysaccharides] results in increased secretion of IL5 protein (PMID 17079650)
- 1,25-dihydroxyvitamin D inhibits the reaction [Lipopolysaccharides results in increased secretion of IL6 protein] (PMID 16367934)
- 15-deoxy-delta(12,14)-prostaglandin J2 inhibits the reaction [Lipopolysaccharides results in increased expression of IL6 mRNA] (PMID 12604364)
- 15-keto-5,8,11,13-eicosatetraenoic acid inhibits the reaction [Lipopolysaccharides results in increased expression of IL6 mRNA] (PMID 25450232)
- 17 alpha-Hydroxyprogesterone Caproate inhibits the reaction [Lipopolysaccharides results in increased expression of IL6 protein] (PMID 20810098)
- 2-(1'H-indole-3'-carbonyl)thiazole-4-carboxylic acid methyl ester affects the reaction [Lipopolysaccharides affects the expression of IL6 protein] (PMID 24749687)
- 2,2',4,4'-tetrabromodiphenyl ether inhibits the reaction [Lipopolysaccharides results in increased secretion of IL6 protein] (PMID 19211157)
- 2-(2-amino-3-methoxyphenyl)-4H-1-benzopyran-4-one inhibits the reaction [Lipopolysaccharides results in increased expression of IL6 mRNA] (PMID 26862037)
- 2-(2-amino-3-methoxyphenyl)-4H-1-benzopyran-4-one inhibits the reaction [Lipopolysaccharides results in increased expression of IL6 protein] (PMID 26862037)
- 25-hydroxycholesterol inhibits the reaction [Lipopolysaccharides results in increased secretion of IL6 protein] (PMID 11851725)
- 2-aminoethoxydiphenyl borate inhibits the reaction [Lipopolysaccharides results in increased expression of IL6 mRNA] (PMID 20682585)
- 2'-hydroxyflavanone inhibits the reaction [Lipopolysaccharides results in increased secretion of IL6 protein] (PMID 32800949)
- 2-methyl-5-HT promotes the reaction [Lipopolysaccharides results in increased secretion of IL6 protein] (PMID 15802305)
- 3-(4-methylphenylsulfonyl)-2-propenenitrile inhibits the reaction [Lipopolysaccharides results in increased expression of IL6 mRNA] (PMID 26862037)
- 3-(4-methylphenylsulfonyl)-2-propenenitrile inhibits the reaction [Lipopolysaccharides results in increased expression of IL6 protein] (PMID 26862037)
- 3-hydro-2,2,5,6-tetramethylpyrazine inhibits the reaction [Lipopolysaccharides results in increased expression of IL6 mRNA] (PMID 36047112)
- 4-(3-Butoxy-4-methoxybenzyl)-2-imidazolidinone inhibits the reaction [Lipopolysaccharides results in increased expression of IL6 protein] (PMID 9004165)
- 4-(4-fluorophenyl)-2-(4-hydroxyphenyl)-5-(4-pyridyl)imidazole inhibits the reaction [Lipopolysaccharides results in increased expression of IL6 mRNA] (PMID 18209571)
- 4-phenylbutyric acid inhibits the reaction [Lipopolysaccharides results in increased expression of IL6 protein] (PMID 28245985)
- [6-bromoindirubin-3'-oxime co-treated with Methotrexate] inhibits the reaction [Lipopolysaccharides results in increased secretion of IL6 protein] (PMID 19727391)
- 6-formylindolo(3,2-b)carbazole affects the reaction [Lipopolysaccharides affects the expression of IL6 protein] (PMID 24749687)
- 6-hydroxy-2,5,7,8-tetramethylchroman-2-carboxylic acid inhibits the reaction [Lipopolysaccharides results in increased secretion of IL6 protein] (PMID 29217270)
- 7-Ala-angiotensin (1-7) inhibits the reaction [diminazene aceturate inhibits the reaction [Lipopolysaccharides results in increased expression of IL6 mRNA]] (PMID 26862037)
- 7-Ala-angiotensin (1-7) inhibits the reaction [diminazene aceturate inhibits the reaction [Lipopolysaccharides results in increased expression of IL6 protein]] (PMID 26862037)
- 8-Hydroxy-2-(di-n-propylamino)tetralin promotes the reaction [Lipopolysaccharides results in increased secretion of IL6 protein] (PMID 15802305)
- acanthoic acid inhibits the reaction [[Ethanol co-treated with Lipopolysaccharides] results in increased expression of IL6 mRNA] (PMID 28964808)
- Acetylcysteine inhibits the reaction [Acrolein promotes the reaction [Lipopolysaccharides results in increased expression of IL6 mRNA]] (PMID 36055550)
- Acetylcysteine inhibits the reaction [Lipopolysaccharides promotes the reaction [Acrolein results in increased expression of IL6 mRNA]] (PMID 36055550)
- Acetylcysteine inhibits the reaction [Lipopolysaccharides results in increased expression of IL6 mRNA] (PMID 21424515)
- Acrolein promotes the reaction [Lipopolysaccharides results in increased expression of IL6 mRNA] (PMID 36055550)
- Adenosine Triphosphate inhibits the reaction [Lipopolysaccharides results in increased expression of IL6 protein] (PMID 17707769)
- [Albuterol co-treated with Theophylline] inhibits the reaction [Lipopolysaccharides results in increased secretion of IL6 protein] (PMID 20388727)
- Albuterol promotes the reaction [Lipopolysaccharides results in increased expression of IL6 mRNA] (PMID 20388727)
- Albuterol promotes the reaction [Lipopolysaccharides results in increased secretion of IL6 protein] (PMID 20388727)
- alisol B 23-acetate inhibits the reaction [Lipopolysaccharides results in increased expression of IL6 protein] (PMID 35774596)
- alpha-cyano-(3,4-dihydroxy)-N-benzylcinnamide promotes the reaction [daphnetin inhibits the reaction [Lipopolysaccharides results in increased secretion of IL6 protein]] (PMID 37209277)
- Apigenin analog inhibits the reaction [Acrolein promotes the reaction [Lipopolysaccharides results in increased expression of IL6 mRNA]] (PMID 36055550)
- Apigenin analog inhibits the reaction [Lipopolysaccharides promotes the reaction [Acrolein results in increased expression of IL6 mRNA]] (PMID 36055550)
- Apigenin inhibits the reaction [Acrolein promotes the reaction [Lipopolysaccharides results in increased expression of IL6 mRNA]] (PMID 36055550)
- Apigenin inhibits the reaction [Lipopolysaccharides promotes the reaction [Acrolein results in increased expression of IL6 mRNA]] (PMID 36055550)
- arzanol inhibits the reaction [Lipopolysaccharides results in increased secretion of IL6 protein] (PMID 17315926)
- Aspirin inhibits the reaction [Lipopolysaccharides results in increased secretion of IL6 protein] (PMID 15379866)
- Atorvastatin promotes the reaction [Lipopolysaccharides results in increased secretion of IL6 protein] (PMID 16387846)
- atractylodin inhibits the reaction [Lipopolysaccharides results in increased expression of IL6 mRNA] (PMID 34152691)
- atractylodin inhibits the reaction [Lipopolysaccharides results in increased secretion of IL6 protein] (PMID 34152691)
- atractylodin promotes the reaction [pyrrolidine dithiocarbamic acid inhibits the reaction [Lipopolysaccharides results in increased expression of IL6 mRNA]] (PMID 34152691)
- atractylodin promotes the reaction [pyrrolidine dithiocarbamic acid inhibits the reaction [Lipopolysaccharides results in increased secretion of IL6 protein]] (PMID 34152691)
- bardoxolone methyl promotes the reaction [Lipopolysaccharides results in increased expression of and results in increased secretion of IL6 protein] (PMID 26918785)
- Berberine inhibits the reaction [Lipopolysaccharides results in increased expression of and results in increased secretion of IL6 protein] (PMID 40010574)
- Berberine inhibits the reaction [Lipopolysaccharides results in increased expression of IL6 mRNA] (PMID 40010574)
- Bezafibrate affects the susceptibility to [Lipopolysaccharides results in increased secretion of IL6 protein] (PMID 11893366)
- bicalutamide inhibits the reaction [Dihydrotestosterone inhibits the reaction [Lipopolysaccharides results in increased expression of IL6 mRNA]] (PMID 16317058)
- [Bucladesine co-treated with Theophylline] inhibits the reaction [Lipopolysaccharides results in increased secretion of IL6 protein] (PMID 20388727)
- Bucladesine promotes the reaction [Lipopolysaccharides results in increased expression of IL6 mRNA] (PMID 20388727)
- Bucladesine promotes the reaction [Lipopolysaccharides results in increased secretion of IL6 protein] (PMID 20388727)
- [Cadmium Chloride co-treated with Lipopolysaccharides] results in increased expression of IL6 mRNA (PMID 26809137)
- Cadmium promotes the reaction [Lipopolysaccharides results in increased expression of IL6 mRNA] (PMID 27496894)
- Cadmium promotes the reaction [Lipopolysaccharides results in increased secretion of IL6 protein] (PMID 27496894)
- Cannabidiol inhibits the reaction [Lipopolysaccharides results in increased secretion of IL6 protein] (PMID 34740670)
- Capsaicin promotes the reaction [Lipopolysaccharides results in increased secretion of IL6 protein] (PMID 30244119)
- catalpol inhibits the reaction [Lipopolysaccharides results in increased expression of IL6 protein] (PMID 37436358)
- Catechin analog inhibits the reaction [Lipopolysaccharides results in increased secretion of IL6 protein] (PMID 26187476)
- CAY 10499 inhibits the reaction [Lipopolysaccharides results in increased expression of IL6 mRNA] (PMID 21088047)
- CEP-11004 inhibits the reaction [Lipopolysaccharides results in increased secretion of IL6 protein] (PMID 17698565)
- Chitosan inhibits the reaction [Lipopolysaccharides results in increased secretion of IL6 protein] (PMID 21329777)
- Chloroquine inhibits the reaction [Lipopolysaccharides results in increased secretion of IL6 protein] (PMID 9002011)
- Cilostazol inhibits the reaction [Lipopolysaccharides results in increased expression of IL6 protein] (PMID 20131233)
- coagulin-L inhibits the reaction [Lipopolysaccharides results in increased expression of IL6 protein] (PMID 27568862)
- coagulin-L inhibits the reaction [Lipopolysaccharides results in increased secretion of IL6 protein] (PMID 27568862)
- cobaltiprotoporphyrin inhibits the reaction [Lipopolysaccharides results in increased expression of IL6 protein] (PMID 20131233)
- Colforsin promotes the reaction [Lipopolysaccharides results in increased secretion of IL6 protein] (PMID 20388727)
- cordycepin inhibits the reaction [Lipopolysaccharides results in increased expression of IL6 mRNA] (PMID 28962083)
- CRT 0066101 inhibits the reaction [Lipopolysaccharides results in increased expression of IL6 mRNA] (PMID 37182445)
- CRT 0066101 inhibits the reaction [Lipopolysaccharides results in increased secretion of IL6 protein] (PMID 37182445)
- Curcumin inhibits the reaction [Lipopolysaccharides results in increased expression of IL6 mRNA] (PMID 18209571)
- Curcumin inhibits the reaction [Lipopolysaccharides results in increased secretion of IL6 protein] (PMID 18357586)
- curdlan inhibits the reaction [Lipopolysaccharides results in increased secretion of IL6 protein] (PMID 21329777)
- daphnetin inhibits the reaction [Lipopolysaccharides results in increased secretion of IL6 protein] (PMID 37209277)
- [Dexamethasone co-treated with Albuterol] inhibits the reaction [Lipopolysaccharides results in increased secretion of IL6 protein] (PMID 20388727)
- Dexamethasone inhibits the reaction [Lipopolysaccharides results in increased expression of and results in increased secretion of IL6 protein] (PMID 8727677)
- Dexamethasone inhibits the reaction [Lipopolysaccharides results in increased expression of IL6 mRNA] (PMID 20388727)
- Dexamethasone inhibits the reaction [Lipopolysaccharides results in increased expression of IL6 protein] (PMID 27568862)
- Dexamethasone inhibits the reaction [Lipopolysaccharides results in increased secretion of IL6 protein] (PMID 20388727, 27568862)
- Dihydrotestosterone inhibits the reaction [Lipopolysaccharides results in increased expression of IL6 mRNA] (PMID 16317058)
- dimethylacetamide inhibits the reaction [Lipopolysaccharides results in increased secretion of IL6 protein] (PMID 27782292)
- [dimethylarsinous acid co-treated with Lipopolysaccharides] results in increased secretion of IL6 protein (PMID 24140498)
- diminazene aceturate inhibits the reaction [Lipopolysaccharides results in increased expression of IL6 mRNA] (PMID 26862037)
- diminazene aceturate inhibits the reaction [Lipopolysaccharides results in increased expression of IL6 protein] (PMID 26862037)
- [Dinoprostone co-treated with Theophylline] inhibits the reaction [Lipopolysaccharides results in increased secretion of IL6 protein] (PMID 20388727)
- Dinoprostone inhibits the reaction [Lipopolysaccharides results in increased secretion of IL6 protein] (PMID 15379866)
- Dinoprostone promotes the reaction [Lipopolysaccharides results in increased secretion of IL6 protein] (PMID 20388727)
- [Disulfiram co-treated with Zinc Sulfate] inhibits the reaction [Lipopolysaccharides results in increased secretion of IL6 protein] (PMID 32712770)
- Disulfiram inhibits the reaction [[Lipopolysaccharides co-treated with Adenosine Triphosphate] results in increased secretion of IL6 protein] (PMID 33851234)
- Docosahexaenoic Acids analog inhibits the reaction [Lipopolysaccharides results in increased expression of IL6 mRNA] (PMID 25586183)
- dorsomorphin inhibits the reaction [Berberine inhibits the reaction [Lipopolysaccharides results in increased expression of IL6 mRNA]] (PMID 40010574)
- dorsomorphin inhibits the reaction [Berberine inhibits the reaction [Lipopolysaccharides results in increased expression of IL6 protein]] (PMID 40010574)
- Doxycycline inhibits the reaction [Lipopolysaccharides results in increased expression of IL6 mRNA] (PMID 25977597)
- epicatechin gallate inhibits the reaction [Lipopolysaccharides results in increased secretion of IL6 protein] (PMID 26187476)
- [epigallocatechin gallate co-treated with gallocatechol co-treated with epicatechin gallate co-treated with Catechin analog] inhibits the reaction [Lipopolysaccharides results in increased secretion of IL6 protein] (PMID 26187476)
- epigallocatechin gallate inhibits the reaction [Lipopolysaccharides results in increased expression of IL6 mRNA] (PMID 18209571)
- epigallocatechin gallate inhibits the reaction [Lipopolysaccharides results in increased secretion of IL6 protein] (PMID 26187476)
- Epinephrine inhibits the reaction [Lipopolysaccharides results in increased expression of IL6 protein] (PMID 10588509)
- Estradiol inhibits the reaction [Lipopolysaccharides results in increased secretion of IL6 protein] (PMID 17532054)
- [Ethanol co-treated with Lipopolysaccharides] results in increased expression of IL6 mRNA (PMID 28964808)
- ethyl 6-(N-(2-chloro-4-fluorophenyl)sulfamoyl)cyclohex-1-ene-1-carboxylate inhibits the reaction [Lipopolysaccharides results in increased secretion of IL6 protein] (PMID 16373689)
- ethyl 6-(N-(2-chloro-4-fluorophenyl)sulfamoyl)cyclohex-1-ene-1-carboxylate inhibits the reaction [RNF31 protein inhibits the reaction [TNFAIP3 protein inhibits the reaction [Lipopolysaccharides results in increased secretion of IL6 protein]]] (PMID 34416243)
- euxanthone inhibits the reaction [Lipopolysaccharides results in increased expression of IL6 protein] (PMID 34655103)
- Formaldehyde inhibits the reaction [Lipopolysaccharides results in increased expression of IL6 protein] (PMID 21087659)
- gallocatechol inhibits the reaction [Lipopolysaccharides results in increased secretion of IL6 protein] (PMID 26187476)
- ginsenoside Rg1 inhibits the reaction [Lipopolysaccharides results in increased secretion of IL6 protein] (PMID 30918470)
- glucosamine 6-O-sulfate inhibits the reaction [Lipopolysaccharides results in increased expression of IL6 mRNA] (PMID 21877189)
- glucosamine 6-O-sulfate inhibits the reaction [Lipopolysaccharides results in increased expression of IL6 protein] (PMID 21877189)
- glucosamine 6-O-sulfate inhibits the reaction [Lipopolysaccharides results in increased secretion of IL6 protein] (PMID 21877189)
- Glucosamine inhibits the reaction [Lipopolysaccharides results in increased expression of and results in increased secretion of IL6 protein] (PMID 20307528)
- Glucosamine inhibits the reaction [Lipopolysaccharides results in increased expression of IL6 mRNA] (PMID 20307528)
- Glucosamine promotes the reaction [Lipopolysaccharides results in increased expression of IL6 mRNA] (PMID 38437956)
- Glutathione inhibits the reaction [Thimerosal inhibits the reaction [Lipopolysaccharides results in increased secretion of IL6 protein]] (PMID 17079650)
- GSK 3987 inhibits the reaction [Lipopolysaccharides results in increased secretion of IL6 protein] (PMID 16107141)
- GW 3965 inhibits the reaction [Lipopolysaccharides results in increased secretion of IL6 protein] (PMID 16107141)
- helenalin inhibits the reaction [Lipopolysaccharides results in increased secretion of IL6 protein] (PMID 17532054)
- hesperetin inhibits the reaction [Lipopolysaccharides results in increased expression of IL6 protein] (PMID 24707119)
- Hesperidin inhibits the reaction [Lipopolysaccharides results in increased secretion of IL6 protein] (PMID 17400256)
- Hydroxychloroquine inhibits the reaction [Lipopolysaccharides results in increased secretion of IL6 protein] (PMID 9002011)
- hydroxysafflor yellow A inhibits the reaction [Lipopolysaccharides results in increased expression of IL6 mRNA] (PMID 22007554)
- imeglimin inhibits the reaction [Lipopolysaccharides results in increased expression of IL6 protein] (PMID 38677784)
- imeglimin inhibits the reaction [Lipopolysaccharides results in increased secretion of IL6 protein] (PMID 38677784)
- Indomethacin promotes the reaction [Lipopolysaccharides results in increased secretion of IL6 protein] (PMID 15379866)
- [Ionomycin co-treated with Lipopolysaccharides] results in increased expression of IL6 protein (PMID 20682585)
- Ionomycin promotes the reaction [Lipopolysaccharides results in increased expression of IL6 mRNA] (PMID 20682585)
- Isoproterenol promotes the reaction [Lipopolysaccharides results in increased expression of IL6 mRNA] (PMID 21088047)
- ITCH protein inhibits the reaction [Lipopolysaccharides results in increased secretion of IL6 protein] (PMID 35385713)
- JAG1 protein affects the reaction [Lipopolysaccharides results in increased secretion of IL6 protein] (PMID 35385713)
- JAG1 protein inhibits the reaction [ITCH protein inhibits the reaction [Lipopolysaccharides results in increased secretion of IL6 protein]] (PMID 35385713)
- (+)-JQ1 compound inhibits the reaction [Lipopolysaccharides results in increased expression of IL6 mRNA] (PMID 25482841)
- (+)-JQ1 compound inhibits the reaction [Lipopolysaccharides results in increased secretion of IL6 protein] (PMID 25482841)
- kaempferol inhibits the reaction [Lipopolysaccharides results in increased secretion of IL6 protein] (PMID 28711657)
- Ketamine inhibits the reaction [Lipopolysaccharides results in increased expression of IL6 protein] (PMID 15720977)
- lenabasum inhibits the reaction [Lipopolysaccharides results in increased secretion of IL6 protein] (PMID 18040689)
- [Lipopolysaccharides co-treated with Acetaminophen] affects the secretion of IL6 protein (PMID 31059760)
- [Lipopolysaccharides co-treated with Adenosine Triphosphate] results in increased secretion of IL6 protein (PMID 33851234)
- [Lipopolysaccharides co-treated with Diethylstilbestrol] results in increased secretion of IL6 protein (PMID 32328699)
- [Lipopolysaccharides co-treated with Estradiol] results in increased secretion of IL6 protein (PMID 32328699)
- [Lipopolysaccharides co-treated with Nicotine] results in increased expression of IL6 mRNA (PMID 23199342)
- [Lipopolysaccharides co-treated with Particulate Matter] results in decreased expression of IL6 protein (PMID 22345648)
- [Lipopolysaccharides co-treated with Peptidoglycan] results in increased secretion of IL6 protein (PMID 21355852)
- [Lipopolysaccharides co-treated with Tetradecanoylphorbol Acetate] results in increased expression of IL6 mRNA (PMID 9122163)
- [Lipopolysaccharides co-treated with Tetradecanoylphorbol Acetate] results in increased expression of IL6 protein (PMID 17051331)
- [Lipopolysaccharides co-treated with Vehicle Emissions] results in decreased expression of IL6 protein (PMID 22345648)
- [Lipopolysaccharides co-treated with Zearalenone] results in increased secretion of IL6 protein (PMID 32328699)
- Lipopolysaccharides promotes the reaction [Acrolein results in increased expression of IL6 mRNA] (PMID 36055550)
- Lipopolysaccharides promotes the reaction [Histamine results in increased expression of IL6 protein] (PMID 11336536)
- Lipopolysaccharides promotes the reaction [Nanotubes, Carbon results in increased expression of IL6 protein] (PMID 27475286)
- Lipopolysaccharides promotes the reaction [RELA protein binds to IL6 promoter] (PMID 29128401)
- Lipopolysaccharides results in increased expression of and results in increased secretion of IL6 protein (PMID 20307528, 26918785, 28390203)
- lixisenatide inhibits the reaction [Lipopolysaccharides results in increased expression of IL6 mRNA] (PMID 38229325)
- lixisenatide inhibits the reaction [Lipopolysaccharides results in increased secretion of IL6 protein] (PMID 38229325)
- lornoxicam inhibits the reaction [Lipopolysaccharides results in increased secretion of IL6 protein] (PMID 10450786)
- MAP2K1 protein mutant form inhibits the reaction [Lipopolysaccharides results in increased expression of IL6 mRNA] (PMID 18209571)
- MAP2K3 protein mutant form inhibits the reaction [Lipopolysaccharides results in increased expression of IL6 mRNA] (PMID 18209571)
- Milrinone promotes the reaction [Lipopolysaccharides results in increased expression of IL6 mRNA] (PMID 21088047)
- mineral acids, trace elements, water, drug combination inhibits the reaction [Dexamethasone inhibits the reaction [Lipopolysaccharides results in increased expression of and results in increased secretion of IL6 protein]] (PMID 8727677)
- mineral acids, trace elements, water, drug combination promotes the reaction [Lipopolysaccharides results in increased expression of and results in increased secretion of IL6 protein] (PMID 8727677)
- MIR17 inhibits the reaction [Lipopolysaccharides results in increased secretion of IL6 protein] (PMID 37483096)
- MIR181C inhibits the reaction [Lipopolysaccharides results in increased expression of IL6 protein] (PMID 39358233)
- MIR335 mRNA inhibits the reaction [Lipopolysaccharides results in increased expression of IL6 protein] (PMID 36052886)
- monophosphoryl lipid A inhibits the reaction [USP18 protein inhibits the reaction [Lipopolysaccharides results in increased secretion of IL6 protein]] (PMID 33930521)
- N-(2-cyclohexyloxy-4-nitrophenyl)methanesulfonamide promotes the reaction [Lipopolysaccharides results in increased secretion of IL6 protein] (PMID 15379866)
- Naloxone inhibits the reaction [Lipopolysaccharides results in increased expression of IL6 protein] (PMID 17084265)
- Nelfinavir inhibits the reaction [Lipopolysaccharides results in increased expression of IL6 mRNA] (PMID 15388451)
- NFKBIA protein inhibits the reaction [Lipopolysaccharides results in increased expression of IL6 protein] (PMID 10072544)
- [Nickel co-treated with Lipopolysaccharides] results in increased secretion of IL6 protein (PMID 22287454)
- Nicotine inhibits the reaction [Lipopolysaccharides results in increased expression of IL6 protein] (PMID 20943775)
- Nicotine inhibits the reaction [Lipopolysaccharides results in increased secretion of IL6 protein] (PMID 29673796)
- Orlistat inhibits the reaction [Lipopolysaccharides results in increased expression of IL6 mRNA] (PMID 21088047)
- oxybutynin inhibits the reaction [Lipopolysaccharides results in increased expression of IL6 mRNA] (PMID 38009396)
- oxybutynin inhibits the reaction [Lipopolysaccharides results in increased expression of IL6 protein] (PMID 38009396)
- Oxycodone inhibits the reaction [Lipopolysaccharides results in increased expression of IL6 protein] (PMID 39358233)
- Oxycodone inhibits the reaction [PDCD4 protein inhibits the reaction [MIR181C inhibits the reaction [Lipopolysaccharides results in increased expression of IL6 protein]]] (PMID 39358233)
- Oxycodone promotes the reaction [MIR181C inhibits the reaction [Lipopolysaccharides results in increased expression of IL6 protein]] (PMID 39358233)
- PDCD4 protein inhibits the reaction [MIR181C inhibits the reaction [Lipopolysaccharides results in increased expression of IL6 protein]] (PMID 39358233)
- perfluorooctane sulfonic acid inhibits the reaction [Lipopolysaccharides results in increased secretion of IL6 protein] (PMID 21075133)
- Phloretin inhibits the reaction [Lipopolysaccharides results in increased expression of IL6 protein] (PMID 24707119)
- pimobendan inhibits the reaction [Lipopolysaccharides results in increased expression of IL6 protein] (PMID 9004165)
- Plant Extracts affects the reaction [Lipopolysaccharides affects the expression of IL6 mRNA] (PMID 28070326)
- Plant Extracts inhibits the reaction [Lipopolysaccharides results in increased expression of IL6 mRNA] (PMID 37664926)
- Plant Extracts inhibits the reaction [Lipopolysaccharides results in increased expression of IL6 protein] (PMID 21840424)
- Plant Extracts inhibits the reaction [Lipopolysaccharides results in increased secretion of IL6 protein] (PMID 29217270)
- Polymyxin B inhibits the reaction [Lipopolysaccharides results in increased secretion of IL6 protein] (PMID 21784459)
- PRKAA1 protein promotes the reaction [Berberine inhibits the reaction [Lipopolysaccharides results in increased expression of IL6 protein]] (PMID 40010574)
- PRKAA2 protein promotes the reaction [Berberine inhibits the reaction [Lipopolysaccharides results in increased expression of IL6 mRNA]] (PMID 40010574)
- PRKAA2 protein promotes the reaction [Berberine inhibits the reaction [Lipopolysaccharides results in increased expression of IL6 protein]] (PMID 40010574)
- Procaterol promotes the reaction [Lipopolysaccharides results in increased secretion of IL6 protein] (PMID 20388727)
- Progesterone inhibits the reaction [Lipopolysaccharides results in increased expression of IL6 mRNA] (PMID 22314502)
- Progesterone inhibits the reaction [Lipopolysaccharides results in increased expression of IL6 protein] (PMID 22314502)
- Progesterone inhibits the reaction [Lipopolysaccharides results in increased secretion of IL6 protein] (PMID 17000234)
- Propanil promotes the reaction [Lipopolysaccharides results in increased secretion of IL6 protein] (PMID 17585980)
- [Proteoglycans co-treated with Progesterone] inhibits the reaction [Lipopolysaccharides results in increased expression of IL6 mRNA] (PMID 22314502)
